Fumarates
Cavia porcellus, Comparative Toxicogenomics Database, MeSH D005650

Effects on cell and tissue processes:
- [VX-agent affects metabolic process] which affects the abundance of Fumarates, in Plasma (PMID 32720192)
